Complex: Nav1.8 voltage-gated sodium channel complex, SCN1B-SCN4B variant
Organism: Homo sapiens
Complex Portal accession: CPX-8682
Assembly: Heterotrimer

Voltage-gated sodium (Nav) channel required for the initiation and transmission of electrical impulses and carries Na+ inward across an excitable membrane. SNC10A channels are found primarily in the central nervous system.

Properties: The heterotrimeric channel consists of a single pore-forming alpha subunit, a non-covalently linked beta1 or beta3 subunit, and a covalently disulfide-linked beta2 or beta4 subunit. The alpha-subunit has 24 transmembrane segments organized into four domains, each of which contains 6 segments (S1−S6). The first four segments (S1−S4) of each domain form the voltage-sensor domain, and S5, S6 and the pore-loop between them form the central pore through which Na+ ions travel down their electrochemical gradient..The intracellular ends of the four pore-lining S6 helices form an activation gate at the intracellular surface of the membrane whilst the loop connecting domains III and IV forms an inactivation gate.

Gene Ontology: voltage-gated sodium channel complex (GO:0001518); membrane depolarization during action potential (GO:0086010); voltage-gated sodium channel activity (GO:0005248)

Components:
SCN1B (Sodium channel regulatory subunit beta-1, UniProt Q07699), 1 copy
SCN4B (Sodium channel regulatory subunit beta-4, UniProt Q8IWT1), 1 copy
SCN10A (Sodium channel protein type 10 subunit alpha, UniProt Q9Y5Y9), 1 copy

Disease: Any familial episodic pain syndrome in which the cause of the disease is a mutation in the SCN10A gene [MONDO:0014246].
Rhea reactions: RHEA:34963
Reactome: R-HSA-443632
Evidence: biological system reconstruction evidence based on paralogy evidence used in manual assertion (ECO:0005546)
References: PMID 22473783, PMID 22992729